Reaction catalysed:
- tRNA(Ile) + L-isoleucine + ATP = L-isoleucyl-tRNA(Ile) + AMP + diphosphate
Rhea reactions: tRNA(Ile) + L-isoleucine + ATP = L-isoleucyl-tRNA(Ile) + AMP + diphosphate (RHEA:11060)
Cofactors recorded on its proteins: Zn(2+) (534)

- Mesomycoplasma hyopneumoniae (strain 7448) (Mycoplasma hyopneumoniae): ileS (Q4A8Y0)
- Mesomycoplasma hyopneumoniae (strain J / ATCC 25934 / NCTC 10110) (Mycoplasma hyopneumoniae): ileS (Q4AAS1)
- Mesoplasma florum (strain ATCC 33453 / NBRC 100688 / NCTC 11704 / L1) (Acholeplasma florum): ileS (Q6F175)
- Mesorhizobium japonicum (strain LMG 29417 / CECT 9101 / MAFF 303099) (Mesorhizobium loti (strain MAFF 303099)): ileS (Q983N4)
- Methanocaldococcus jannaschii (strain ATCC 43067 / DSM 2661 / JAL-1 / JCM 10045 / NBRC 100440) (Methanococcus jannaschii): ileS (Q58357)
- Methanocella arvoryzae (strain DSM 22066 / NBRC 105507 / MRE50): ileS (Q0W720)
- Methanococcoides burtonii (strain DSM 6242 / NBRC 107633 / OCM 468 / ACE-M): ileS (Q12ZD1)
- Methanococcus aeolicus (strain ATCC BAA-1280 / DSM 17508 / OCM 812 / Nankai-3): ileS (A6UVK2)
- Methanococcus maripaludis (strain DSM 14266 / JCM 13030 / NBRC 101832 / S2 / LL): ileS (Q6LX78)
- Methanocorpusculum labreanum (strain ATCC 43576 / DSM 4855 / Z): ileS (A2SPV6)
- Methanoculleus marisnigri (strain ATCC 35101 / DSM 1498 / JR1): ileS (A3CSI6)
- Methanopyrus kandleri (strain AV19 / DSM 6324 / JCM 9639 / NBRC 100938): ileS (Q8TWY2)
- Methanoregula boonei (strain DSM 21154 / JCM 14090 / 6A8): ileS (A7IAM2)
- Methanosarcina acetivorans (strain ATCC 35395 / DSM 2834 / JCM 12185 / C2A): ileS (Q8TN62)
- Methanosarcina barkeri (strain Fusaro / DSM 804): ileS (Q465G4)
- Methanosarcina mazei (strain ATCC BAA-159 / DSM 3647 / Goe1 / Go1 / JCM 11833 / OCM 88) (Methanosarcina frisia): ileS (Q8PSV9)
- Methanospirillum hungatei JF-1 (strain ATCC 27890 / DSM 864 / NBRC 100397 / JF-1): ileS (Q2FPJ4)
- Methanothermobacter marburgensis (strain ATCC BAA-927 / DSM 2133 / JCM 14651 / NBRC 100331 / OCM 82 / Marburg) (Methanobacterium thermoautotrophicum): ileS (P26499)
- Methanothermobacter thermautotrophicus (strain ATCC 29096 / DSM 1053 / JCM 10044 / NBRC 100330 / Delta H) (Methanobacterium thermoautotrophicum): ileS (O27428)
- Methanothrix thermoacetophila (strain DSM 6194 / JCM 14653 / NBRC 101360 / PT) (Methanosaeta thermophila): ileS (A0B7P3)
- Methylacidiphilum infernorum (isolate V4) (Methylokorus infernorum (strain V4)): ileS (B3DYQ6)
- Methylococcus capsulatus (strain ATCC 33009 / NCIMB 11132 / Bath): ileS (Q605M7)
- Microcystis aeruginosa (strain NIES-843 / IAM M-2473): ileS (B0JSP4)
- Moorella thermoacetica (strain ATCC 39073 / JCM 9320): ileS (Q2RK59)
- Mus musculus (Mouse): Iars1 (Q8BU30), Iars2 (Q8BIJ6)
- Mycobacterium bovis (strain ATCC BAA-935 / AF2122/97): ileS (Q7VEZ0)
- Mycobacterium leprae (strain TN): ileS (Q9X7E5)
- Mycobacterium tuberculosis (strain ATCC 25618 / H37Rv): ileS (P9WFV3)
- Mycobacterium tuberculosis (strain CDC 1551 / Oshkosh): ileS (P9WFV2)
- Mycolicibacterium paratuberculosis (strain ATCC BAA-968 / K-10) (Mycobacterium paratuberculosis): ileS (Q740U6)
- Mycoplasma mobile (strain ATCC 43663 / 163K / NCTC 11711) (Mesomycoplasma mobile): ileS (Q6KHN7)
- Mycoplasma mycoides subsp. mycoides SC (strain CCUG 32753 / NCTC 10114 / PG1): ileS (Q6MT28)
- Mycoplasmoides gallisepticum (strain R(low / passage 15 / clone 2)) (Mycoplasma gallisepticum): ileS (Q7NBG0)
- Mycoplasmoides genitalium (strain ATCC 33530 / DSM 19775 / NCTC 10195 / G37) (Mycoplasma genitalium): ileS (P47587)
- Mycoplasmoides pneumoniae (strain ATCC 29342 / M129 / Subtype 1) (Mycoplasma pneumoniae): ileS (P75258)
- Mycoplasmopsis agalactiae (strain NCTC 10123 / CIP 59.7 / PG2) (Mycoplasma agalactiae): ileS (A5IY09)
- Mycoplasmopsis pulmonis (strain UAB CTIP) (Mycoplasma pulmonis): ileS (Q98PQ2)
- Mycoplasmopsis synoviae (strain 53) (Mycoplasma synoviae): ileS (Q4A5K5)
- Natranaerobius thermophilus (strain ATCC BAA-1301 / DSM 18059 / JW/NM-WN-LF): ileS (B2A2I8)
- Natronomonas pharaonis (strain ATCC 35678 / DSM 2160 / CIP 103997 / JCM 8858 / NBRC 14720 / NCIMB 2260 / Gabara) (Halobacterium pharaonis): ileS (Q3ITY7)
- Nautilia profundicola (strain ATCC BAA-1463 / DSM 18972 / AmH): ileS (B9L8Z9)
- Neisseria gonorrhoeae (strain ATCC 700825 / FA 1090): ileS (Q5FAF5)
- Neisseria gonorrhoeae (strain NCCP11945): ileS (B4RPY6)
- Neisseria meningitidis serogroup A / serotype 4A (strain DSM 15465 / Z2491): ileS (Q9JVY4)
- Neisseria meningitidis serogroup B (strain ATCC BAA-335 / MC58): ileS (Q9JXY7)
- Neisseria meningitidis serogroup C (strain 053442): ileS (A9M1J7)
- Neisseria meningitidis serogroup C / serotype 2a (strain ATCC 700532 / DSM 15464 / FAM18): ileS (A1KS62)
- Nitratidesulfovibrio vulgaris (strain ATCC 29579 / DSM 644 / CCUG 34227 / NCIMB 8303 / VKM B-1760 / Hildenborough) (Desulfovibrio vulgaris): ileS (Q72AR5)
- Nitratidesulfovibrio vulgaris (strain DP4) (Desulfovibrio vulgaris): ileS (A1VCU3)
- Nitratidesulfovibrio vulgaris (strain DSM 19637 / Miyazaki F) (Desulfovibrio vulgaris): ileS (B8DPD6)
- Nitratiruptor sp. (strain SB155-2): ileS (A6Q4I1)
- Nitrobacter winogradskyi (strain ATCC 25391 / DSM 10237 / CIP 104748 / NCIMB 11846 / Nb-255): ileS (Q3SPJ6)
- Nitrosococcus oceani (strain ATCC 19707 / BCRC 17464 / JCM 30415 / NCIMB 11848 / C-107): ileS (Q3J8W1)
- Nitrosomonas europaea (strain ATCC 19718 / CIP 103999 / KCTC 2705 / NBRC 14298): ileS (Q820M6)
- Nocardia farcinica (strain IFM 10152): ileS (Q5YYW9)
- Nostoc punctiforme (strain ATCC 29133 / PCC 73102): ileS (B2IZP5)
- Nostoc sp. (strain PCC 7120 / SAG 25.82 / UTEX 2576): ileS (Q8YXY3)
- Oceanobacillus iheyensis (strain DSM 14371 / CIP 107618 / JCM 11309 / KCTC 3954 / HTE831): ileS1 (Q8ER41), ileS2 (Q8ET99)
- Oleidesulfovibrio alaskensis (strain ATCC BAA-1058 / DSM 17464 / G20) (Desulfovibrio alaskensis): ileS (Q30ZF7)
- Onion yellows phytoplasma (strain OY-M): ileS (Q6YR34)
- Paraburkholderia phymatum (strain DSM 17167 / CIP 108236 / LMG 21445 / STM815) (Burkholderia phymatum): ileS (B2JDY9)
- Paraburkholderia phytofirmans (strain DSM 17436 / LMG 22146 / PsJN) (Burkholderia phytofirmans): ileS (B2T6I7)
- Paraburkholderia xenovorans (strain LB400): ileS (Q13UW2)
- Parasynechococcus marenigrum (strain WH8102): ileS (Q7U9G9)
- Pasteurella multocida (strain Pm70): ileS (Q9CKF7)
- Pectobacterium atrosepticum (strain SCRI 1043 / ATCC BAA-672) (Erwinia carotovora subsp. atroseptica): ileS (Q6D0C3)
- Pectobacterium carotovorum subsp. carotovorum (strain PC1): ileS (C6DF04)
- Pediococcus pentosaceus (strain ATCC 25745 / CCUG 21536 / LMG 10740 / 183-1w): ileS (Q03EY9)
- Pelagibacter ubique (strain HTCC1062): ileS (Q4FPA9)
- Persephonella marina (strain DSM 14350 / EX-H1): ileS (C0QP76)
- Petrotoga mobilis (strain DSM 10674 / SJ95): ileS (A9BI29)
- Photobacterium profundum (strain SS9): ileS (Q6LUL1)
- Photorhabdus laumondii subsp. laumondii (strain DSM 15139 / CIP 105565 / TT01) (Photorhabdus luminescens subsp. laumondii): ileS (Q7N8X2)
- Picrophilus torridus (strain ATCC 700027 / DSM 9790 / JCM 10055 / NBRC 100828 / KAW 2/3): ileS (Q6L206)
- Porphyromonas gingivalis (strain ATCC BAA-308 / W83): ileS (Q7MUD3)
- Prochlorococcus marinus (strain AS9601): ileS (A2BP36)
- Prochlorococcus marinus (strain MIT 9211): ileS (A9BDK6)
- Prochlorococcus marinus (strain MIT 9215): ileS (A8G2P6)
- Prochlorococcus marinus (strain MIT 9301): ileS (A3PAV8)
- Prochlorococcus marinus (strain MIT 9312): ileS (Q31CU4)
- Prochlorococcus marinus (strain MIT 9313): ileS (Q7TUN3)
- Prochlorococcus marinus (strain MIT 9515): ileS (A2BUL8)
- Prochlorococcus marinus (strain NATL1A): ileS (A2C071)
- Prochlorococcus marinus (strain NATL2A): ileS (Q46HD5)
- Prochlorococcus marinus (strain SARG / CCMP1375 / SS120): ileS (Q7VDV0)
- Prochlorococcus marinus subsp. pastoris (strain CCMP1986 / NIES-2087 / MED4): ileS (Q7V352)
- Proteus mirabilis (strain HI4320): ileS (B4F2T5)
- Protochlamydia amoebophila (strain UWE25): ileS (Q6MDY1)
- Pseudoalteromonas atlantica (strain T6c / ATCC BAA-1087): ileS (Q15R04)
- Pseudoalteromonas translucida (strain TAC 125): ileS (Q3IEA2)
- Pseudomonas aeruginosa (strain ATCC 15692 / DSM 22644 / CIP 104116 / JCM 14847 / LMG 12228 / 1C / PRS 101 / PAO1): ileS (Q9HVM4)
- Pseudomonas aeruginosa (strain LESB58): ileS (B7V0A3)
- Pseudomonas aeruginosa (strain UCBPP-PA14): ileS (Q02GB7)
- Pseudomonas entomophila (strain DSM 28517 / CCUG 61470 / CECT 7985 / L48): ileS (Q1I4S5)
- Pseudomonas fluorescens: ileS1 (P18330), ileS2 (Q8L1B1)
- Pseudomonas fluorescens (strain ATCC BAA-477 / NRRL B-23932 / Pf-5): ileS (Q4K5U4)
- Pseudomonas fluorescens (strain Pf0-1): ileS (Q3K6L5)
- Pseudomonas fluorescens (strain SBW25): ileS (C3KDX4)
- Pseudomonas paraeruginosa (strain DSM 24068 / PA7) (Pseudomonas aeruginosa (strain PA7)): ileS (A6VBU7)
- Pseudomonas putida (strain ATCC 47054 / DSM 6125 / CFBP 8728 / NCIMB 11950 / KT2440): ileS (Q88Q92)
- Pseudomonas putida (strain ATCC 700007 / DSM 6899 / JCM 31910 / BCRC 17059 / LMG 24140 / F1): ileS (A5VY52)
- Pseudomonas putida (strain GB-1): ileS (B0KM84)
- Pseudomonas putida (strain W619): ileS (B1JF83)
- Pseudomonas savastanoi pv. phaseolicola (strain 1448A / Race 6) (Pseudomonas syringae pv. phaseolicola (strain 1448A / Race 6)): ileS (Q48NK6)
- Pseudomonas syringae pv. syringae (strain B728a): ileS (Q4ZYJ4)
- Pseudomonas syringae pv. tomato (strain ATCC BAA-871 / DC3000): ileS (Q889E4)
- Pseudothermotoga lettingae (strain ATCC BAA-301 / DSM 14385 / NBRC 107922 / TMO) (Thermotoga lettingae): ileS (A8F465)
- Psychrobacter arcticus (strain DSM 17307 / VKM B-2377 / 273-4): ileS (Q4FUS5)
- Psychromonas ingrahamii (strain DSM 17664 / CCUG 51855 / 37): ileS (A1SZP3)
- Pyrobaculum aerophilum (strain ATCC 51768 / DSM 7523 / JCM 9630 / CIP 104966 / NBRC 100827 / IM2): ileS (Q8ZWU4)
- Pyrococcus abyssi (strain GE5 / Orsay): ileS (Q9V072)
- Pyrococcus furiosus (strain ATCC 43587 / DSM 3638 / JCM 8422 / Vc1): ileS (P46214)
- Pyrococcus horikoshii (strain ATCC 700860 / DSM 12428 / JCM 9974 / NBRC 100139 / OT-3): ileS (O58792)
- Ralstonia pickettii (strain 12J): ileS (B2UAQ4)
- Rhodopirellula baltica (strain DSM 10527 / NCIMB 13988 / SH1): ileS (Q7UNZ2)
- Rhodopseudomonas palustris (strain ATCC BAA-98 / CGA009): ileS (Q6N1M8)
- Rickettsia africae (strain ESF-5): ileS (C3PP60)
- Rickettsia akari (strain Hartford): ileS (A8GPA1)
- Rickettsia bellii (strain OSU 85-389): ileS (A8GW18)
- Rickettsia bellii (strain RML369-C): ileS (Q1RIY1)
- Rickettsia canadensis (strain McKiel): ileS (A8EY49)
- Rickettsia conorii (strain ATCC VR-613 / Malish 7): ileS (Q92H19)
- Rickettsia felis (strain ATCC VR-1525 / URRWXCal2) (Rickettsia azadi): ileS (Q4UMD8)
- Rickettsia peacockii (strain Rustic): ileS (C4K2T0)
- Rickettsia prowazekii (strain Madrid E): ileS (Q9ZCU4)
- Rickettsia typhi (strain ATCC VR-144 / Wilmington): ileS (Q68WC2)
- Rippkaea orientalis (strain PCC 8801 / RF-1) (Cyanothece sp. (strain PCC 8801)): ileS (B7K5H5)
- Ruegeria pomeroyi (strain ATCC 700808 / DSM 15171 / DSS-3) (Silicibacter pomeroyi): ileS (Q5LNR7)
- Ruthia magnifica subsp. Calyptogena magnifica: ileS (A1AW09)
- Saccharolobus islandicus (strain M.14.25 / Kamchatka #1) (Sulfolobus islandicus): ileS (C3MVH6)
- Saccharolobus islandicus (strain M.16.27) (Sulfolobus islandicus): ileS (C3N5S5)
- Saccharolobus solfataricus (strain ATCC 35092 / DSM 1617 / JCM 11322 / P2) (Sulfolobus solfataricus): ileS (Q9UXB1)
- Saccharomyces cerevisiae (strain ATCC 204508 / S288c) (Baker's yeast): ILS1 (P09436), ISM1 (P48526)
- Saccharophagus degradans (strain 2-40 / ATCC 43961 / DSM 17024): ileS (Q21HK3)
- Salmonella choleraesuis (strain SC-B67): ileS (Q57TL5)
- Salmonella enteritidis PT4 (strain P125109): ileS (B5R1N6)
- Salmonella gallinarum (strain 287/91 / NCTC 13346): ileS (B5RF43)
- Salmonella paratyphi A (strain AKU_12601): ileS (B5BLL0)
- Salmonella paratyphi A (strain ATCC 9150 / SARB42): ileS (Q5PDL9)
- Salmonella typhi: ileS (Q8Z9N2)
- Salmonella typhimurium (strain LT2 / SGSC1412 / ATCC 700720): ileS (Q8ZRZ0)
- Schizosaccharomyces pombe (strain 972 / ATCC 24843) (Fission yeast): irs1 (O13651), ism1 (Q9USL3)
- Serratia proteamaculans (strain 568): ileS (A8G9L4)
- Shewanella amazonensis (strain ATCC BAA-1098 / SB2B): ileS (A1S425)
- Shewanella baltica (strain OS155 / ATCC BAA-1091): ileS (A3D1G5)
- Shewanella baltica (strain OS185): ileS (A6WKD4)
- Shewanella baltica (strain OS195): ileS (A9L4U7)
- Shewanella baltica (strain OS223): ileS (B8EFC7)
- Shewanella halifaxensis (strain HAW-EB4): ileS (B0TJA9)
- Shewanella loihica (strain ATCC BAA-1088 / PV-4): ileS (A3QBX2)
- Shewanella oneidensis (strain ATCC 700550 / JCM 31522 / CIP 106686 / LMG 19005 / NCIMB 14063 / MR-1): ileS (Q8EBI4)
- Shewanella pealeana (strain ATCC 700345 / ANG-SQ1): ileS (A8H1H3)
- Shewanella piezotolerans (strain WP3 / JCM 13877): ileS (B8CSC1)
- Shewanella putrefaciens (strain CN-32 / ATCC BAA-453): ileS (A4Y4A4)
- Shewanella sediminis (strain HAW-EB3): ileS (A8FSI2)
- Shewanella sp. (strain ANA-3): ileS (A0KZZ1)
- Shewanella sp. (strain MR-4): ileS (Q0HFY9)
- Shewanella sp. (strain MR-7): ileS (Q0HS82)
- Shewanella sp. (strain W3-18-1): ileS (A1RMM6)
- Shewanella woodyi (strain ATCC 51908 / MS32): ileS (B1KIT5)
- Shigella boydii serotype 18 (strain CDC 3083-94 / BS512): ileS (B2U245)
- Shigella boydii serotype 4 (strain Sb227): ileS (Q326J7)
- Shigella dysenteriae serotype 1 (strain Sd197): ileS (Q32K71)
- Shigella flexneri: ileS (Q83MH2)
- Shigella sonnei (strain Ss046): ileS (Q3Z5Y4)
- Shouchella clausii (strain KSM-K16) (Alkalihalobacillus clausii): ileS (Q5WFI3)
- Sodalis glossinidius (strain morsitans): ileS (Q2NVY6)
- Staphylococcus aureus: ileS (P41972), ileS (P41368)
- Staphylococcus aureus (strain COL): ileS (Q5HGN8)
- Staphylococcus aureus (strain JH1): ileS (A6U113)
- Staphylococcus aureus (strain JH9): ileS (A5IS79)
- Staphylococcus aureus (strain MRSA252): ileS (Q6GHP2)
- Staphylococcus aureus (strain MSSA476): ileS (Q6GA19)
- Staphylococcus aureus (strain MW2): ileS (Q8NX29)
- Staphylococcus aureus (strain Mu3 / ATCC 700698): ileS (A7X1D8)
- Staphylococcus aureus (strain Mu50 / ATCC 700699): ileS (P67508)
- Staphylococcus aureus (strain N315): ileS (P67509)
- Staphylococcus aureus (strain NCTC 8325 / PS 47): ileS (Q2FZ82)
- Staphylococcus aureus (strain Newman): ileS (A6QG93)
- Staphylococcus aureus (strain USA300 / TCH1516): ileS (A8Z3N1)
- Staphylococcus aureus (strain USA300): ileS (Q2FHP4)
- Staphylococcus aureus (strain bovine RF122 / ET3-1): ileS (Q2YXH4)
- Staphylococcus carnosus (strain TM300): ileS (B9DPP7)
- Staphylococcus epidermidis: ileS (Q846V6)
- Staphylococcus epidermidis (strain ATCC 12228 / FDA PCI 1200): ileS (Q8CSX1)
- Staphylococcus epidermidis (strain ATCC 35984 / DSM 28319 / BCRC 17069 / CCUG 31568 / BM 3577 / RP62A): ileS (Q5HPZ9)
- Staphylococcus haemolyticus (strain JCSC1435): ileS (Q4L5P4)
- Staphylococcus saprophyticus subsp. saprophyticus (strain ATCC 15305 / DSM 20229 / NCIMB 8711 / NCTC 7292 / S-41): ileS (Q49WX5)
- Stenotrophomonas maltophilia (strain K279a): ileS (B2FTJ0)
- Stenotrophomonas maltophilia (strain R551-3): ileS (B4SP18)
- Streptococcus agalactiae serotype III (strain NEM316): ileS (Q8E6N1)
- Streptococcus agalactiae serotype Ia (strain ATCC 27591 / A909 / CDC SS700): ileS (Q3K2N4)
- Streptococcus agalactiae serotype V (strain ATCC BAA-611 / 2603 V/R): ileS (Q8E177)
- Streptococcus gordonii (strain Challis / ATCC 35105 / BCRC 15272 / CH1 / DL1 / V288): ileS (A8AW24)
- Streptococcus mutans serotype c (strain ATCC 700610 / UA159): ileS (Q8DVD3)
- Streptococcus pneumoniae (strain 70585): ileS (C1C8P8)
- Streptococcus pneumoniae (strain ATCC 700669 / Spain 23F-1): ileS (B8ZM55)
- Streptococcus pneumoniae (strain ATCC BAA-255 / R6): ileS (Q8DNW4)
- Streptococcus pneumoniae (strain CGSP14): ileS (B2IRR4)
- Streptococcus pneumoniae (strain Hungary19A-6): ileS (B1I721)
- Streptococcus pneumoniae (strain JJA): ileS (C1CFN0)
- Streptococcus pneumoniae (strain P1031): ileS (C1CLZ8)
- Streptococcus pneumoniae (strain Taiwan19F-14): ileS (C1CSS4)
- Streptococcus pneumoniae serotype 19F (strain G54): ileS (B5E709)
- Streptococcus pneumoniae serotype 2 (strain D39 / NCTC 7466): ileS (Q04JB0)
- Streptococcus pneumoniae serotype 4 (strain ATCC BAA-334 / TIGR4): ileS (P0CB61)
- Streptococcus pyogenes serotype M1: ileS (Q99YW3)
- Streptococcus pyogenes serotype M18 (strain MGAS8232): ileS (Q8P068)
- Streptococcus pyogenes serotype M28 (strain MGAS6180): ileS (Q48SL8)
- Streptococcus pyogenes serotype M3 (strain ATCC BAA-595 / MGAS315): ileS (P0DG42)
- Streptococcus pyogenes serotype M3 (strain SSI-1): ileS (P0DG43)
- Streptococcus pyogenes serotype M6 (strain ATCC BAA-946 / MGAS10394): ileS (Q5XB14)
- Streptococcus sanguinis (strain SK36): ileS (A3CLP4)
- Streptococcus thermophilus (strain ATCC BAA-250 / LMG 18311): ileS (Q5M4X2)
- Streptococcus thermophilus (strain ATCC BAA-491 / LMD-9): ileS (Q03L88)
- Streptococcus thermophilus (strain CNRZ 1066): ileS (Q5M0C5)
- Streptomyces avermitilis (strain ATCC 31267 / DSM 46492 / JCM 5070 / NBRC 14893 / NCIMB 12804 / NRRL 8165 / MA-4680): ileS (Q82AC9)
- Streptomyces coelicolor (strain ATCC BAA-471 / A3(2) / M145): ileS (Q9S2X5)
- Stutzerimonas stutzeri (strain A1501) (Pseudomonas stutzeri): ileS (A4VI60)
- Sulfolobus acidocaldarius (strain ATCC 33909 / DSM 639 / JCM 8929 / NBRC 15157 / NCIMB 11770): ileS (P46215)
- Sulfurihydrogenibium sp. (strain YO3AOP1): ileS (B2V9T1)
- Sulfurimonas denitrificans (strain ATCC 33889 / DSM 1251) (Thiomicrospira denitrificans (strain ATCC 33889 / DSM 1251)): ileS (Q30SH2)
- Sulfurisphaera tokodaii (strain DSM 16993 / JCM 10545 / NBRC 100140 / 7) (Sulfolobus tokodaii): ileS (Q975H9)
- Sulfurovum sp. (strain NBC37-1): ileS (A6QB84)
- Symbiobacterium thermophilum (strain DSM 24528 / JCM 14929 / IAM 14863 / T): ileS (Q67Q27)
- Synechococcus sp. (strain ATCC 27144 / PCC 6301 / SAUG 1402/1) (Anacystis nidulans): ileS (Q5N1G1)
- Synechococcus sp. (strain CC9311): ileS (Q0IDA5)
- Synechocystis sp. (strain ATCC 27184 / PCC 6803 / Kazusa): ileS (P73505)
- Syntrophomonas wolfei subsp. wolfei (strain DSM 2245B / Goettingen): ileS (Q0AYC7)
- Syntrophotalea carbinolica (strain DSM 2380 / NBRC 103641 / GraBd1) (Pelobacter carbinolicus): ileS (Q3A1R3)
- Teredinibacter turnerae (strain ATCC 39867 / T7901): ileS (C5BQX2)
- Tetrahymena thermophila: ILSA (P36422)
- Thermoanaerobacter pseudethanolicus (strain ATCC 33223 / 39E) (Clostridium thermohydrosulfuricum): ileS (B0K8R7)
- Thermoanaerobacter sp. (strain X514): ileS (B0K2W1)
- Thermobifida fusca (strain YX): ileS (Q47QV9)
- Thermococcus kodakarensis (strain ATCC BAA-918 / JCM 12380 / KOD1) (Pyrococcus kodakaraensis (strain KOD1)): ileS (Q5JJ31)
- Thermoplasma acidophilum (strain ATCC 25905 / DSM 1728 / JCM 9062 / NBRC 15155 / AMRC-C165): ileS (Q9HJT4)
- Thermoplasma volcanium (strain ATCC 51530 / DSM 4299 / JCM 9571 / NBRC 15438 / GSS1): ileS (Q97AG7)
- Thermosipho africanus (strain TCF52B): ileS (B7IGT1)
- Thermosipho melanesiensis (strain DSM 12029 / CIP 104789 / BI429): ileS (A6LK77)
- Thermosynechococcus vestitus (strain NIES-2133 / IAM M-273 / BP-1): ileS (Q8DGI7)
- Thermotoga maritima (strain ATCC 43589 / DSM 3109 / JCM 10099 / NBRC 100826 / MSB8): ileS (P46213)
- Thermotoga neapolitana (strain ATCC 49049 / DSM 4359 / NBRC 107923 / NS-E): ileS (B9K8X3)
- Thermotoga petrophila (strain ATCC BAA-488 / DSM 13995 / JCM 10881 / RKU-1): ileS (A5IML2)
- Thermus thermophilus (strain ATCC 27634 / DSM 579 / HB8): ileS (P56690)
- Thermus thermophilus (strain ATCC BAA-163 / DSM 7039 / HB27): ileS (Q72JR6)
- Thioalkalivibrio sulfidiphilus (strain HL-EbGR7): ileS (B8GQR1)
- Thiobacillus denitrificans (strain ATCC 25259 / T1): ileS (Q3SHS3)
- Treponema denticola (strain ATCC 35405 / DSM 14222 / CIP 103919 / JCM 8153 / KCTC 15104): ileS (Q73JB2)
- Treponema pallidum (strain DSM 117211 / Nichols): ileS (O83466)
- Treponema pallidum subsp. pallidum (strain SS14): ileS (B2S348)
- Tropheryma whipplei (strain TW08/27) (Whipple's bacillus): ileS (Q83I16)
- Tropheryma whipplei (strain Twist) (Whipple's bacillus): ileS (Q83G52)
- Ureaplasma parvum serovar 3 (strain ATCC 700970): ileS (Q9PQ79)
- Vairimorpha ceranae (strain BRL01) (Microsporidian parasite) (Nosema ceranae): NCER_100885 (C4V8Q1)
- Vesicomyosocius okutanii subsp. Calyptogena okutanii (strain HA): ileS (A5CX61)
- Vibrio atlanticus (strain LGP32) (Vibrio splendidus (strain Mel32)): ileS (B7VJ87)
- Vibrio campbellii (strain ATCC BAA-1116): ileS (A7MTD6)
- Vibrio cholerae serotype O1 (strain ATCC 39315 / El Tor Inaba N16961): ileS (Q9KU47)
- Vibrio cholerae serotype O1 (strain ATCC 39541 / Classical Ogawa 395 / O395): ileS (A5F8Z3)
- Vibrio cholerae serotype O1 (strain M66-2): ileS (C3LST7)
- Vibrio parahaemolyticus serotype O3:K6 (strain RIMD 2210633): ileS (Q87S90)
- Vibrio vulnificus (strain CMCP6): ileS (Q8DES7)
- Vibrio vulnificus (strain YJ016): ileS (Q7MNM8)
- Wigglesworthia glossinidia brevipalpis: ileS (Q8D2R0)
- Wolbachia pipientis wMel: ileS (Q73HW7)
- Wolbachia sp. subsp. Brugia malayi (strain TRS): ileS (Q5GSS3)
- Wolinella succinogenes (strain ATCC 29543 / DSM 1740 / CCUG 13145 / JCM 31913 / LMG 7466 / NCTC 11488 / FDC 602W) (Vibrio succinogenes): ileS (Q7MAL0)
- Xanthomonas campestris pv. campestris (strain 8004): ileS (Q4US40)
- Xanthomonas campestris pv. campestris (strain ATCC 33913 / DSM 3586 / NCPPB 528 / LMG 568 / P 25): ileS (Q8PBG6)
- Xanthomonas campestris pv. campestris (strain B100): ileS (B0RY28)
- Xanthomonas citri pv. citri (strain 306): ileS (Q8PN19)
- Xanthomonas euvesicatoria pv. vesicatoria (strain 85-10) (Xanthomonas campestris pv. vesicatoria): ileS (Q3BW42)
- Xanthomonas oryzae pv. oryzae (strain KACC10331 / KXO85): ileS (Q5H2E1)
- Xanthomonas oryzae pv. oryzae (strain MAFF 311018): ileS (Q2P5B0)
- Xylella fastidiosa (strain 9a5c): ileS (Q9PAS7)
- Xylella fastidiosa (strain M12): ileS (B0U3Q9)
- Xylella fastidiosa (strain M23): ileS (B2I6V2)
- Xylella fastidiosa (strain Temecula1 / ATCC 700964): ileS (Q87BL5)
- Yersinia enterocolitica serotype O:8 / biotype 1B (strain NCTC 13174 / 8081): ileS (A1JJE1)
- Yersinia pestis: ileS (Q8ZIM0)
- Yersinia pestis (strain Pestoides F): ileS (A4TQF3)
- Yersinia pestis bv. Antiqua (strain Angola): ileS (A9R008)
- Yersinia pestis bv. Antiqua (strain Antiqua): ileS (Q1C0J3)
- Yersinia pestis bv. Antiqua (strain Nepal516): ileS (Q1CMV1)
- Yersinia pseudotuberculosis serotype I (strain IP32953): ileS (Q66ES4)
- Yersinia pseudotuberculosis serotype IB (strain PB1/+): ileS (B2K3M6)
- Yersinia pseudotuberculosis serotype O:1b (strain IP 31758): ileS (A7FMD7)
- Yersinia pseudotuberculosis serotype O:3 (strain YPIII): ileS (B1JKZ8)
- Zymomonas mobilis subsp. mobilis (strain ATCC 31821 / ZM4 / CP4): ileS (Q5NQQ7)

This is EC 6.1.1.5, isoleucine--tRNA ligase.
Other names: isoleucine translase; isoleucyl-tRNA synthetase
Class: Ligases (EC 6.-.-.-) > Forming carbon-oxygen bonds (EC 6.1.-.-) > Ligases forming aminoacyl-tRNA and related compounds (EC 6.1.1.-) (part 2 of 2)
